mizolastine
Bos taurus, Comparative Toxicogenomics Database, MeSH C076170

Mizolastine results in decreased activity of protein:
- KCNH1 (PMID 11082114)
